Organism: Mus musculus
Source: iPTMnet
Note: the organism is that of the substrates

Substrates (phosphorylation sites) (1):
- Foxo1 (forkhead box O1): T24 (SIGNOR); PMID 19965929

Enzyme: Sgk1
